MNXR200160: ABC-type lipopolysaccharide transporter

Reaction: O-lipopolysaccharide (P. gingivalis) [side 1] + H(+) [side 2] + ADP [side 2] + phosphate [side 2] = O-lipopolysaccharide (P. gingivalis) [side 2] + ATP [side 2] + H2O [side 2]
Mass and charge balanced. Transport between compartments.
Compounds:
- O-lipopolysaccharide (P. gingivalis) (MNXM1134134; metacycM:CPD-24250), C242H425N5O150P5*, charge -6, SMILES [*]O[C@H]1[C@@H](O)[C@@H](CO)O[C@H](OC[C@H]2O[C@H](O[C@H]3[C@H](O)[C@H](O)[C@H](O[C@H]4[C@@H](O)[C@@H](CO)O[C@@H](O[C@H]5[C@@H](O)[C@@H](CO)O[C@H](OC[C@H]6O[C@H](O[C@H]7[C@H](O)[C@H](O)[C@H](O[C@H]8[C@@H](O)[C@@H](CO)O[C@@H](O[C@H]9[C@@H](O)[C@@H](CO)O[C@H](OC[C@H]%10O[C@H](O[C@H]%11[C@H](O)[C@H](O)[C@H](O[C@H]%12[C@@H](O)[C@@H](CO)O[C@H](O[C@@H]%13[C@H](O)[C@@H](O[C@@H]%14[C@H](O)[C@@H](O[C@@H]%15[C@H](O)[C@@H](O[C@@H]%16[C@H](O)[C@@H](O[C@@H]%17[C@H](O)[C@@H](O[C@@H]%18[C@H](O)[C@@H](O[C@@H]%19[C@H](O)[C@@H](O[C@@H]%20[C@H](O)[C@@H](O[C@@H](CO[C@H]%21O[C@H](CO)[C@@H](O)[C@@H](O)[C@H]%21[NH3+])COP(=O)([O-])O[C@H]%21[C@@H]([C@H](O)CO)O[C@@](OC[C@H]%22O[C@@H](OC[C@H]%23O[C@H](OP(=O)([O-])[O-])[C@H](NC(=O)C[C@H](O)CCCCCCCCCCCC(C)C)[C@@H](OC(=O)C[C@H](O)CCCCCCCCCCCCC)[C@@H]%23O)[C@H](NC(=O)C[C@@H](CCCCCCCCCCCC(C)C)OC(=O)CCCCCCCCCCCCCCC)[C@@H](OC(=O)C[C@H](O)CCCCCCCCCC(C)C)[C@@H]%22OP(=O)([O-])[O-])(C(=O)[O-])C[C@H]%21O[C@]%21(C(=O)[O-])C[C@@H](O)[C@@H](O)[C@@H]([C@H](O)CO)O%21)O[C@H](CO)[C@H]%20O)O[C@H](COP(=O)([O-])OCC[NH3+])[C@H]%19O)O[C@H](COP(=O)([O-])OCC[NH3+])[C@H]%18O)O[C@H](CO)[C@H]%17O)O[C@H](CO)[C@H]%16O)O[C@H](CO)[C@H]%15O)O[C@H](CO)[C@H]%14O)O[C@H](CO)[C@H]%13O)[C@@H]%12O)O[C@@H]%11C)[C@H](O)[C@@H](O)[C@@H]%10O)[C@@H]9O)[C@@H]8O)O[C@@H]7C)[C@H](O)[C@@H](O)[C@@H]6O)[C@@H]5O)[C@@H]4O)O[C@@H]3C)[C@H](O)[C@@H](O)[C@@H]2O)[C@@H]1O
- H(+) (MNXM1; mnx:PROTON), H, charge 1, SMILES [H+]
- ADP (MNXM40333; chebi:456216), C10H12N5O10P2, charge -3, SMILES NC1=NC=NC2=C1N=CN2[C@@H]1O[C@H](COP(=O)([O-])OP(=O)([O-])[O-])[C@@H](O)[C@H]1O
- phosphate (MNXM9; chebi:43474), HO4P, charge -2, SMILES [H]OP(=O)([O-])[O-]
- ATP (MNXM3; chebi:30616), C10H12N5O13P3, charge -4, SMILES NC1=NC=NC2=C1N=CN2[C@@H]1O[C@H](COP(=O)([O-])OP(=O)([O-])OP(=O)([O-])[O-])[C@@H](O)[C@H]1O
- H2O (WATER; mnx:WATER), H2O, charge 0, SMILES [H]O[H]
EC numbers: 7.5.2.5 (ABC-type lipopolysaccharide transporter)

The same reaction in each source database:
- MetaCyc RXN-23617: O-lipopolysaccharide (P. gingivalis) [inside] + ATP [inside] + H2O [inside] => O-lipopolysaccharide (P. gingivalis) [outside] + ADP [inside] + phosphate [inside] + H+ [inside]
